Protein N6,N6-dimethyl-L-lysine (cpd12737) in ModelSEED biochemistry

formula C8H18N2OR2, charge 2, mass 201.0; SMILES *[NH2+][C@@H](CCCC[NH+](C)C)C(*)=O

Synonyms: CPD-8900; H3K27me2; H3K36me2; H3K4me2; H3K79me2; H3K9me2; H4K20me2; N(6),N(6)-dimethyl-L-lysine residue

KEGG C05545; MetaCyc CPD-8900, Histone-Dimethyl-Lysine, Histone-H3-K27m2; ChEBI 61976; BiGG Ndmelys

Formed in:
- S-Adenosyl-L-methionine + Protein N6-methyl-L-lysine <=> S-Adenosyl-homocysteine + H+ + Protein N6,N6-dimethyl-L-lysine (rxn06804, EC 2.1.1.43, 2.1.1.59)
- S-Adenosyl-L-methionine + CPD-8581 <=> S-Adenosyl-homocysteine + H+ + Protein N6,N6-dimethyl-L-lysine (rxn57357)
- O2 + 2-Oxoglutarate + Rubisco-trimethylated-lysine <=> CO2 + Succinate + Formaldehyde + Protein N6,N6-dimethyl-L-lysine (rxn57839)
- 2 S-Adenosyl-L-methionine + BCCP-monomers <=> 2 S-Adenosyl-homocysteine + 2 H+ + Protein N6,N6-dimethyl-L-lysine (rxn58382)
Consumed in:
- S-Adenosyl-L-methionine + Protein N6,N6-dimethyl-L-lysine <=> S-Adenosyl-homocysteine + H+ + Protein N6,N6,N6-trimethyl-L-lysine (rxn06805, EC 2.1.1.43, 2.1.1.59)
- O2 + 2-Oxoglutarate + Protein N6,N6-dimethyl-L-lysine <=> CO2 + Succinate + Formaldehyde + Protein N6-methyl-L-lysine (rxn16352, EC 1.14.11.27)
- 2 O2 + 2 2-Oxoglutarate + Protein N6,N6-dimethyl-L-lysine <=> 2 CO2 + 2 Succinate + 2 Formaldehyde + Protein-L-lysine (rxn23450, EC 1.14.11.27)
- 2 O2 + 2 2-Oxoglutarate + Protein N6,N6-dimethyl-L-lysine <=> 2 CO2 + 2 Succinate + 2 Formaldehyde + Protein lysine (rxn39987)
- S-Adenosyl-L-methionine + Protein N6,N6-dimethyl-L-lysine <=> S-Adenosyl-homocysteine + H+ + Rubisco-trimethylated-lysine (rxn57021)
- O2 + 2-Oxoglutarate + Protein N6,N6-dimethyl-L-lysine <=> CO2 + Succinate + Formaldehyde + CPD-8581 (rxn57167)
- 2 O2 + 2 2-Oxoglutarate + Protein N6,N6-dimethyl-L-lysine <=> 2 CO2 + 2 Succinate + 2 Formaldehyde + BCCP-monomers (rxn58649)
- 2 H2O + Protein N6,N6-dimethyl-L-lysine + 2 Acceptor <=> 2 Formaldehyde + BCCP-monomers + 2 Donor-H2 (rxn58823)
- H2O + Protein N6,N6-dimethyl-L-lysine + Acceptor <=> Formaldehyde + CPD-8581 + Donor-H2 (rxn60354)